Relations of Homo sapiens SPTB in Comparative Toxicogenomics Database, through Pathway Commons
This database curates links between chemicals and genes. Its gene-to-gene pairs are inferred by rule, often only because both genes are linked to the same chemical, so the cited papers may not show a direct effect.

SPTB has its expression controlled by PON1 [PMID 21673326].
SPTB has its state changed by ADIPOQ [PMID 19081562, 27156127]; AKR1C3 [PMID 19010312, 20036328, 27156127]; BMP15 [PMID 22366471, 27156127]; BMP2 [PMID 23313114, 27156127]; CGA [PMID 19501113, 20378682, 22451503, 27156127]; CGB3 [PMID 8263139, 18191855, 19368227, 20130263, 22429990, 22461451 and 2 more]; CGB5 [PMID 8263139, 18191855, 19368227, 20130263, 22429990, 22461451 and 2 more]; CGB8 [PMID 8263139, 18191855, 19368227, 20130263, 22429990, 22461451 and 2 more]; COMT [PMID 15288375, 27156127]; CXCL8 [PMID 25435355, 28238931]; CYP19A1 [PMID 9435150, 16024248, 16030167, 16054388, 16569475, 21259292 and 4 more]; CYP1A1 [PMID 27156127, 31374317]; CYP2C19 [PMID 9714305, 27156127]; ESR1 [PMID 16061840, 27156127]; ESRRA [PMID 20351196, 27156127]; FGF8 [PMID 27156127]; FGF9 [PMID 22798350, 27156127]; FSHB [PMID 8263139, 17028438, 18535249, 19081562, 19501113, 22067323 and 12 more]; GDF9 [PMID 22366471, 27156127]; HSD17B1 [PMID 16054388, 18855374, 27156127]; HSD17B12 [PMID 16166196, 17280614, 17641292, 27156127]; HSD17B2 [PMID 16054388, 27156127]; HSD17B4 [PMID 16054388, 27156127]; HSD17B7 [PMID 16054388, 27156127]; HSPA1A [PMID 25435355, 31730894].
SPTB has its state changed by IGF1 [PMID 17656051, 19081562, 21239528, 21315524, 22798350, 23152920 and 2 more]; IGF2 [PMID 24055520, 27156127]; LHB [PMID 8263139, 19394185, 23433069, 27156127]; NAMPT [PMID 23315983, 27156127]; PRL [PMID 2943108, 12650681, 27156127]; SULT1E1 [PMID 27156127]; TGFB1 [PMID 18635743, 27156127]; TNF [PMID 16030167, 27156127].
SPTB is affected by 17beta-estradiol [PMID 27156127]; 2,4-dibromophenyl 2,4,6-tribromophenyl ether [PMID 31675489]; Arsenic Trioxide [PMID 20458559]; BKM120 [PMID 36139627]; CGP 52608 [PMID 28238834]; O-methyleugenol [PMID 32234424]; Vitamin E [PMID 19244175]; aflatoxin B1 [PMID 27153756]; all-trans-retinoic acid [PMID 23724009]; aristolochic acid A [PMID 33212167]; benzo[a]pyrene [PMID 25435355, 27901495, 32234424]; bisphenol A [PMID 31675489]; cannabidiol [PMID 34122009]; copper(II) sulfate [PMID 19549813]; doxorubicin [PMID 29803840]; ethylparaben [PMID 37690743]; fulvestrant [PMID 31601247]; ivermectin [PMID 32959892]; lead(0) [PMID 28903495]; rifampicin [PMID 24552687]; silicon dioxide [PMID 25895662]; sodium arsenite [PMID 30528433, 34032870, 37682722]; sotorasib [PMID 36139627]; tert-butyl hydroperoxide [PMID 15040847]; trametinib [PMID 36139627].
SPTB is affected by triclosan [PMID 30510588]; valproic acid [PMID 29154799].
SPTB is in a complex with ESR1; RORA; SPTA1 [PMID 12820899, 14681455, 20197550].